EC 1.14.14.114: amorpha-4,11-diene 12-monooxygenase (BRENDA)
Reaction: amorpha-4,11-diene + 3 O2 + 3 [reduced NADPH-hemoprotein reductase] = artemisinate + 3 [oxidized NADPH-hemoprotein reductase] + 4 H2O
Class: Oxidoreductases > Acting on paired donors, with incorporation or reduction of molecular oxygen > With reduced flavin or flavoprotein as one donor, and incorporation of one atom of oxygen into the other donor
Synonyms: ALDH1, amorpha-4,11-diene C-12 oxidase, amorpha-4,11-diene monooxygenase, CYP71AV1, cytochrome P450 monooxygenase 71 AV1, EC 1.14.13.158
BRENDA pathways: sesquiterpene lactone biosynthesis

Protein in Artemisia annua: studied in [Olsson 2009, Alejos-Gonzalez 2011, Zhang 2011]; ALDH1 (C5I9X1) [Teoh 2009]; CYP71AV1 (Q1PS23) [Teoh 2006, Chen 2017a, Chen 2017b, Ji 2014, Muangphrom 2016, Czechowski 2016]; CYP71AV1 (Q1PS23) (cv. CQF39) [Zheng 2016]
Natural substrates and products in Artemisia annua: amorpha-4,11-diene + 3 O2 + [reduced NADPH-hemoprotein reductase] -> artemisinate + [oxidized NADPH-hemoprotein reductase] + 4 H2O (overall reaction, multistep process) [Chen 2017a]; amorpha-4,11-diene + O2 + [reduced NADPH-hemoprotein reductase] -> artemisinic alcohol + [oxidized NADPH-hemoprotein reductase] + H2O [Chen 2017a, Chen 2017b, Ji 2014, Czechowski 2016]; artemisinic alcohol + O2 + [reduced NADPH-hemoprotein reductase] -> artemisinic aldehyde + [oxidized NADPH-hemoprotein reductase] + 2 H2O [Chen 2017a, Chen 2017b, Ji 2014, Czechowski 2016]; artemisinic aldehyde + O2 + [reduced NADPH-hemoprotein reductase] -> artemisinate + [oxidized NADPH-hemoprotein reductase] + H2O [Chen 2017a, Chen 2017b, Ji 2014, Czechowski 2016]; amorpha-4,11-diene + 3 O2 + [reduced NADPH-hemoprotein reductase] -> artemisinate + [oxidized NADPH-hemoprotein reductase] + 4 H2O (overall reaction via artemsinic alcohol and artemsinic aldehyde, multistep process) [Chen 2017b, Ji 2014, Zheng 2016]; amorpha-4,11-diene + 3 O2 + [reduced NADPH-hemoprotein reductase] -> artemisinate + [oxidized NADPH-hemoprotein reductase] + 4 H2O [Muangphrom 2016]; amorpha-4,11-diene + 3 O2 + [reduced NADPH-hemoprotein reductase] -> artemisinate + [oxidized NADPH-hemoprotein reductase] + 4 H2O (overall reactionvia artemsinic alcohol and artemsinic aldehyde, multistep process) [Czechowski 2016]
Substrates and products in Artemisia annua: 2-nonenal + [reduced NADPH-hemoprotein reductase] + O2 -> ? + [oxidized NADPH-hemoprotein reductase] + H2O [Teoh 2009]; amorpha-4,11-diene + [reduced NADPH-hemoprotein reductase] + O2 -> artemisinic alcohol + [oxidized NADPH-hemoprotein reductase] + H2O [Teoh 2009, Teoh 2006]; artemisinic alcohol + [reduced NADPH-hemoprotein reductase] + O2 -> artemisinic aldehyde + [oxidized NADPH-hemoprotein reductase] + H2O [Teoh 2009, Teoh 2006]; artemisinic aldehyde + [reduced NADPH-hemoprotein reductase] + O2 -> artemisinate + [oxidized NADPH-hemoprotein reductase] + H2O [Teoh 2009, Teoh 2006]; dihydroartemisinic alcohol + [reduced NADPH-hemoprotein reductase] + O2 -> dihydroartemisinic aldehyde + [oxidized NADPH-hemoprotein reductase] + H2O [Teoh 2009]; dihydroartemisinic alcohol + [reduced NADPH-hemoprotein reductase] + O2 -> dihydroartemisinic aldehyde + [oxidized NADPH-hemoprotein reductase] + H2O (about 50% of the rate with artemisinic alcohol) [Teoh 2009]; dihydroartemisinic aldehyde + [reduced NADPH-hemoprotein reductase] + O2 -> dihydroartemisinate + [oxidized NADPH-hemoprotein reductase] + H2O [Teoh 2009]; no substrate: dihydroartemisinic aldehyde [Teoh 2009]; no substrates: Sinapaldehyde, 2-phenylpropanal [Teoh 2009]; octanal + [reduced NADPH-hemoprotein reductase] + O2 -> ? + [oxidized NADPH-hemoprotein reductase] + H2O [Teoh 2009]; no substrates: limonene, alpha-pinene, beta-pinene and pinocarveol, and the sesquiterpenes ()-alloisolongifolene, caryophyllene, ()-alpha-gurjunene, (+)-gamma-gurjunene, (+)-ledene,(+)-beta-selinene and (+)-valencene [Teoh 2006]; conversion of dihydroartemsinic aldehyde to artemisinate is nonenzymatic in trichomes by nonenzymatic autoxidation of dihydroartemsinic aldehyde to dihydroartemsinic acid tertiary hydroperoxide and subsequent nonenzymatic rearrangement to artemisinin [Czechowski 2016]
Cofactors in Artemisia annua: cytochrome P450 [Chen 2017a, Chen 2017b, Muangphrom 2016, Czechowski 2016]; heme (a heme catalytic site situated at the C-terminal domain) [Chen 2017a]; NADPH-hemoprotein reductase (A flavoprotein containing both FMN and FAD. This enzyme catalyses the transfer of electrons from NADPH, an obligatory two-electron donor, to microsomal P-450 monooxygenases, EC 1.14.14._) [Chen 2017a, Chen 2017b, Ji 2014, Muangphrom 2016, Zheng 2016, Czechowski 2016]
KM in Artemisia annua: 0.0026 mM for artemisinic aldehyde (pH 8.5, 30°C) [Teoh 2009]; 0.0088 mM for dihydroartemisinic aldehyde (pH 8.5, 30°C) [Teoh 2009]
kcat in Artemisia annua: 1.53 s-1 for artemisinic aldehyde (pH 8.5, 30°C) [Teoh 2009]; 7.74 s-1 for dihydroartemisinic aldehyde (pH 8.5, 30°C) [Teoh 2009]
kcat/KM in Artemisia annua: 593 mM-1 s-1 for artemisinic aldehyde (pH 8.5, 30°C) [Teoh 2009]; 881 mM-1 s-1 for dihydroartemisinic aldehyde (pH 8.5, 30°C) [Teoh 2009]
Function in Artemisia annua: physiological function (the first committed steps in the conversion of farnesyl diphosphate to artemisinin are conducted by amorpha-4,11-diene synthase, amorpha-4,11-diene hydroxylase, a cytochrome P450 monooxygenase, ie. CYP71AV1, and artemisinic aldehyde DELTA11(13) reductase) [Olsson 2009]; metabolism (the first oxidation step by cytochrome P450 (CYP71AV1) is the main rate-limiting step in the dihydroartemisinic acid (DHAA) pathway) [Chen 2017a]; physiological function (enzyme CYP71AV1 is the critical enzyme that is capable of catalyzing three consecutive oxidation reactions at C-12 position of amorpha-4,11-diene to artemisinate. The heme catalytic site is situated at the C-terminal domain) [Chen 2017a]; physiological function (the positive regulator and transcription factor, glandular trichome-specific WRKY 1, is involved in the regulatory network of the artemisinin biosynthetic pathway, overview. Both AaMYC2 and AabZIP1 form a feed-forward loop with AaGSW1 to regulate CYP71AV1) [Chen 2017b]; malfunction (abolished activation of AabHLH1 by mutated E-boxes of the CYP71AV1 promoter) [Ji 2014]; metabolism (amorpha-4,11-diene synthase (ADS) and Cyt P450 monooxygenase CYP71AV1 in Artemisia annua are two key enzymes involved in the biosynthesis of artemisinin. The promoters of ADS and CYP71AV1 contain E-box elements, which are putative binding sites for basic helix-loop-helix (bHLH) transcription factors. The E-box is important for the CYP71AV1 promoter activity. AabHLH1 can positively regulate the biosynthesis of artemisinin. AabHLH1 protein is capable of binding to the E-box cis-elements, present in both ADS and CYP71AV1 promoters, and possesses transactivation activity in yeast) [Ji 2014]; metabolism (the enzyme is involved in the artemisinin biosynthesis) [Muangphrom 2016]; physiological function (amorpha-4,11-diene 12-monooxygenase (CYP71AV1) catalyzes the multistep oxidation of amorpha-4,11-diene to artemisinic alcohol and artemisinic aldehyde) [Muangphrom 2016]; malfunction (the enzyme knockout mutant cyp71av1-1 reveals that the consequence of blocking the artemisinin biosynthetic pathway is the redirection of sesquiterpene metabolism to a sesquiterpene epoxide, termed arteannuin X. Disruption of CYP71AV1 results in the accumulation of a sesquiterpene epoxide at the expense of artemisinin) [Czechowski 2016]; metabolism (the amorpha-4,11-diene C-12 oxidase (CYP71AV1) enzyme, responsible for a series of oxidation reactions in the artemisinin biosynthetic pathway, overview) [Czechowski 2016]
Function in Artemisia annua: physiological function (the antimalarial artemisinin is a sesquiterpene lactone produced by glandular secretory trichomes on the leaves, stems, and inflorescences of Artemisia annua. Glandular secretory trichomes are able to redirect flux into a sesquiterpene epoxide. The amorpha-4,11-diene C-12 oxidase (CYP71AV1) enzyme, responsible for a series of oxidation reactions in the artemisinin biosynthetic pathway) [Czechowski 2016]
Expression in Artemisia annua: up-regulated (transcription factor protein glandular trichome-specific WRKY 1, i.e. AaGSW1, promotes artemisinin biosynthesis in Artemisia annua by inducing CYP71AV1 expression. AaGSW1 positively regulates CYP71AV1 and AaORA expression by directly binding to the W-box motifs in their promoters. Overexpression of AaGSW1 in Artemisia annua (via Agrobacterium tumefaciens transformation method) significantly improves artemisinin and dihydroartemisinic acid contents. AaGSW1 can be directly regulated by AaMYC2 and AabZIP1, which are positive regulators of jasmonate- and abscisic acid-mediated artemisinin biosynthetic pathways, respectively. AaGSW1 binds to the W-box in the CYP71AV1 promoter in vitro and activates the transcription of CYP71AV1 in vivo. Global expression profile and phylogenetic analysis of WRKY transcription factors in Artemisia annua, overview) [Chen 2017b]; up-regulated (the expression level of CYP71AV1 significantly increases with the overexpression of transcription factor AabHLH1. The promoters of ADS and CYP71AV1 contain E-box elements, which are putative binding sites for basic helix-loop-helix (bHLH) transcription factors. The E-box is important for the CYP71AV1 promoter activity. AabHLH1 can positively regulate the biosynthesis of artemisinin. AabHLH1 protein is capable of binding to the E-box cis-elements, present in both ADS and CYP71AV1 promoters, and possesses transactivation activity in yeast. Transient expression of AabHLH1 in Artemisia annua leaves increases transcript levels of the genes involved in artemisinin biosynthesis, such as ADS, CYP71AV1 and HMGR) [Ji 2014]; up-regulated (endophyte Penicillium oxalicum strain B4 induces the enzyme and leads to enhanced growth and artemisinin content of host plant in an in vitro dual culture of endophyte with regenerated plantlets via generation of reactive oxygen species (ROS) including superoxide ions and H2O2) [Zheng 2016]
Source tissue in Artemisia annua: apical meristem (expression of farnesyl diphosphate synthase takes place in apical and sub-apical cells as well as in mesophyl cells while the three enzymes involved in artemisinin biosynthesis, i.e. amorpha-4,11-diene synthase, amorpha-4,11-diene hydroxylase, a cytochrome P450 monooxygenase, and artemisinic aldehyde DELTA11(13) reductase are expressed only in the apical cells) [Olsson 2009]; flower [Alejos-Gonzalez 2011]; leaf [Alejos-Gonzalez 2011, Muangphrom 2016, Czechowski 2016]; trichome (glandular secretory trichome) [Teoh 2009]; flower bud (moderate expression) [Teoh 2006]; leaf (low expression) [Teoh 2006]; root (low expression) [Teoh 2006]; trichome (highest expression) [Teoh 2006]; trichome (of stems, old and young leaves, and flower buds gathered 5-20 d after budding) [Chen 2017b]; secretory trichome (of leaves) [Ji 2014]; callus cannot produce artemisinin [Zheng 2016]; seedling (regenerated plantlets) [Zheng 2016]; trichome (artemisinin production in Artemisia annua is localized in glandular trichomes on the surface of leaves, shoots and flowers) [Zheng 2016]; inflorescence [Czechowski 2016]; secretory trichome (the production of artemisinin occurs in specialized 10-cell biseriate glandular trichomes present on the leaves, stems, and inflorescences of Artemisia annua) [Czechowski 2016]; stem [Czechowski 2016]
Variants in Artemisia annua: Saccharomyces cerevisiae expressing the native Artemisia annua cytochrome P450 monooxygenase (CYP71AV1) and artemisinic aldehyde D11(13) reductase (DBR2) is used as a whole-cell biocatalyst to produce the immediate artemisinin precursor, dihydroartemisinic acid (DHAA). Introducing artemisinic aldehyde dehydrogenase (ALDH1) from Artemisia annua, which recycles NADPH, results in a significant enhancement in artemisinate titer. Method optimization and evaluation, host screening and cofactor engineering, overview. The co-expression of DBR2 and modulation of abiotic conditions result in a higher yield. Optimal condition are 80 OD yeast cells in 0.05 ml reaction at pH 8.0. Growing the yeast cells at 20°C in galactose medium increases the dihydroartemisinate titer by 50% [Chen 2017a]; construction of enzyme knockout mutant cyp71av1-1, phenotype, overview [Czechowski 2016]
Subunits in Artemisia annua: x * 53800, calculated [Teoh 2009]
Molecular weight in Artemisia annua: 53800 Da (x * 53800, calculated) [Teoh 2009]
pH optimum in Artemisia annua: 8.5 (substrate dihydroartemisinic aldehyde) [Teoh 2009]; 8 (recombinant enzyme) [Chen 2017a]; 7 (assay at) [Zheng 2016]
Cloning in Artemisia annua: expression in Escherichia coli [Teoh 2009]; expression in Saccharomyces cerevisiae [Teoh 2006]; gene cyp71av1, recombinant expression of cytochrome P450 CYP71AV1 in Saccharomyces cerevisiae, coexpression with artemisinic aldehyde D11(13) reductase (DBR2), and artemisinic aldehyde dehydrogenase (ALDH1), which recycles NADPH [Chen 2017a]; gene CYP71AV1, quantitative real-time PCR enzyme expression analysis [Chen 2017b]; gene CYP71AV1, semi-quantitative RT-PCR enzyme expression analysis, the expression level of CYP71AV1 significantly increases with the overexpression of AabHLH1 [Ji 2014]; DNA and amino acid sequence determination and analysis, sequence comparisons and phylogenetic analysis [Muangphrom 2016]
Application in Artemisia annua: synthesis (selection of self-pollinated plants for artemisin biosynthesis. Selfpollinated F2 plants selected are grown under optimized growth conditions. The leaves on the main stems exhibit obvious morphological changes, from indented single leaves to odd, pinnately compound leaves. Leaves and flowers form glandular and T-shaped trichomes on their surfaces. The glandular trichome densities increases from the bottom to the top leaves. Leaves, flowers, and young seedlings of F2 plants produce artemisinin. In leaves, the levels of artemisinin increase from the bottom to the top of the plants, showing a positive correlation to the density increase of glandular trichomes. Progeny of selfpollinated plants expresses the amorpha-4, 11-diene synthase and cytochrome P450 monooxygenase 71 AV1genes, which are involved in artemisinin biosynthesis in leaves and flowers) [Alejos-Gonzalez 2011]; synthesis (heterologous expression of Artemisia annua amorphadiene synthase and CYP71AV1 in tobacco lead to the accumulation of amorphadiene and artemisinic alcohol, but not artemisinic acid. Additional expression of artemisinic aldehyde DELTA11(13) double-bond reductase DBR2 with or without aldehyde dehydrogenase 1 leads to the additional accumulation dihydroartemisinic alcohol. Results and suggest that amorphane sesquiterpenoid aldehydes are formed, but conditions in the transgenic tobacco cells favour reduction to alcohols rather than oxidation to acids) [Zhang 2011]; synthesis (Saccharomyces cerevisiae expressing the native Artemisia annua cytochrome P450 monooxygenase (CYP71AV1) and artemisinic aldehyde D11(13) reductase (DBR2) is used as a whole-cell biocatalyst to produce the immediate artemisinin precursor, dihydroartemisinic acid (DHAA)) [Chen 2017a]
Names used in Artemisia annua: cytochrome P450 monooxygenase 71 AV1 [Alejos-Gonzalez 2011]; ALDH1 [Teoh 2009]; CYP71AV1 [Teoh 2009, Teoh 2006, Chen 2017a, Chen 2017b, Ji 2014, Muangphrom 2016, Zheng 2016, Czechowski 2016]; amorpha-4,11-diene C-12 oxidase [Teoh 2006, Czechowski 2016]; amorpha-4,11-diene monooxygenase [Zheng 2016]

Protein in Artemisia absinthium: K7ZPJ9 [Muangphrom 2016]
Natural substrates and products in Artemisia absinthium: amorpha-4,11-diene + 3 O2 + [reduced NADPH-hemoprotein reductase] -> artemisinate + [oxidized NADPH-hemoprotein reductase] + 4 H2O [Muangphrom 2016]
Cofactors in Artemisia absinthium: cytochrome P450 [Muangphrom 2016]; NADPH-hemoprotein reductase (A flavoprotein containing both FMN and FAD. This enzyme catalyses the transfer of electrons from NADPH, an obligatory two-electron donor, to microsomal P-450 monooxygenases, EC 1.14.14._) [Muangphrom 2016]
Function in Artemisia absinthium: metabolism (the enzyme is involved in the artemisinin biosynthesis) [Muangphrom 2016]; physiological function (amorpha-4,11-diene 12-monooxygenase (CYP71AV1) catalyzes the multistep oxidation of amorpha-4,11-diene to artemisinic alcohol and artemisinic aldehyde) [Muangphrom 2016]
Source tissue in Artemisia absinthium: leaf [Muangphrom 2016]
Cloning in Artemisia absinthium: DNA and amino acid sequence determination and analysis, sequence comparisons and phylogenetic analysis [Muangphrom 2016]
Names used in Artemisia absinthium: CYP71AV1 [Muangphrom 2016]

Protein in Artemisia afra: K7ZR99 [Muangphrom 2016]
Natural substrates and products in Artemisia afra: amorpha-4,11-diene + 3 O2 + [reduced NADPH-hemoprotein reductase] -> artemisinate + [oxidized NADPH-hemoprotein reductase] + 4 H2O [Muangphrom 2016]
Cofactors in Artemisia afra: cytochrome P450 [Muangphrom 2016]; NADPH-hemoprotein reductase (A flavoprotein containing both FMN and FAD. This enzyme catalyses the transfer of electrons from NADPH, an obligatory two-electron donor, to microsomal P-450 monooxygenases, EC 1.14.14._) [Muangphrom 2016]
Function in Artemisia afra: metabolism (the enzyme is involved in the artemisinin biosynthesis) [Muangphrom 2016]; physiological function (amorpha-4,11-diene 12-monooxygenase (CYP71AV1) catalyzes the multistep oxidation of amorpha-4,11-diene to artemisinic alcohol and artemisinic aldehyde) [Muangphrom 2016]
Source tissue in Artemisia afra: leaf [Muangphrom 2016]
Cloning in Artemisia afra: DNA and amino acid sequence determination and analysis, sequence comparisons and phylogenetic analysis [Muangphrom 2016]
Names used in Artemisia afra: CYP71AV1 [Muangphrom 2016]

Protein in Artemisia kurramensis: studied in [Muangphrom 2016]
Natural substrates and products in Artemisia kurramensis: amorpha-4,11-diene + 3 O2 + [reduced NADPH-hemoprotein reductase] -> artemisinate + [oxidized NADPH-hemoprotein reductase] + 4 H2O [Muangphrom 2016]
Cofactors in Artemisia kurramensis: cytochrome P450 [Muangphrom 2016]; NADPH-hemoprotein reductase (A flavoprotein containing both FMN and FAD. This enzyme catalyses the transfer of electrons from NADPH, an obligatory two-electron donor, to microsomal P-450 monooxygenases, EC 1.14.14._) [Muangphrom 2016]
Function in Artemisia kurramensis: metabolism (the enzyme is involved in the artemisinin biosynthesis) [Muangphrom 2016]; physiological function (amorpha-4,11-diene 12-monooxygenase (CYP71AV1) catalyzes the multistep oxidation of amorpha-4,11-diene to artemisinic alcohol and artemisinic aldehyde) [Muangphrom 2016]
Names used in Artemisia kurramensis: CYP71AV1 [Muangphrom 2016]

References:
[Olsson 2009] Olsson, M.E.; Olofsson, L.M.; Lindahl, A.L.; Lundgren, A.; Brodelius, M.; Brodelius, P.E. Localization of enzymes of artemisinin biosynthesis to the apical cells of glandular secretory trichomes of Artemisia annua L (2009), Phytochemistry, 70, 1123-1128.
[Alejos-Gonzalez 2011] Alejos-Gonzalez, F.; Qu, G.; Zhou, L.L.; Saravitz, C.H.; Shurtleff, J.L.; Xie, D.Y. Characterization of development and artemisinin biosynthesis in self-pollinated Artemisia annua plants (2011), Planta, 234, 685-697.
[Teoh 2009] Teoh, K.; Polichuk, D.; Reed, D.; Covello, P. Molecular cloning of an aldehyde dehydrogenase implicated in artemisinin biosynthesis in Artemisia annua (2009), Botany, 87, 635-642.
[Teoh 2006] Teoh, K.H.; Polichuk, D.R.; Reed, D.W.; Nowak, G.; Covello, P.S. Artemisia annua L. (Asteraceae) trichome-specific cDNAs reveal CYP71AV1, a cytochrome P450 with a key role in the biosynthesis of the antimalarial sesquiterpene lactone artemisinin (2006), FEBS Lett., 580, 1411-1416.
[Zhang 2011] Zhang, Y.; Nowak, G.; Reed, D.W.; Covello, P.S. The production of artemisinin precursors in tobacco (2011), Plant Biotechnol. J., 9, 445-454.
[Chen 2017a] Chen, X.; Zhang, C.; Too, H. Multienzyme biosynthesis of dihydroartemisinic acid (2017), Molecules, 22, 1422-1433 .
[Chen 2017b] Chen, M.; Yan, T.; Shen, Q.; Lu, X.; Pan, Q.; Huang, Y.; Tang, Y.; Fu, X.; Liu, M.; Jiang, W.; Lv, Z.; Shi, P.; Ma, Y.; Hao, X.; Zhang, L.; Li, L.; Tang, K. Glandular trichome-specific WRKY 1 promotes artemisinin biosynthesis in Artemisia annua (2017), New Phytol., 214, 304-316 .
[Ji 2014] Ji, Y.; Xiao, J.; Shen, Y.; Ma, D.; Li, Z.; Pu, G.; Li, X.; Huang, L.; Liu, B.; Ye, H.; Wang, H. Cloning and characterization of AabHLH1, a bHLH transcription factor that positively regulates artemisinin biosynthesis in Artemisia annua (2014), Plant Cell Physiol., 55, 1592-1604 .
[Muangphrom 2016] Muangphrom, P.; Seki, H.; Suzuki, M.; Komori, A.; Nishiwaki, M.; Mikawa, R.; Fukushima, E.O.; Muranaka, T. Functional analysis of amorpha-4,11-diene synthase (ADS) homologs from non-artemisinin-producing artemisia species the discovery of novel koidzumiol and (+)-alpha-bisabolol synthases (2016), Plant Cell Physiol., 57, 1678-1688 .
[Zheng 2016] Zheng, L.; Tian, H.; Yuan, Y.; Wang, J. The influence of endophytic Penicillium oxalicum B4 on growth and artemisinin biosynthesis of in vitro propagated plantlets of Artemisia annua L. (2016), Plant Growth Regul., 80, 93-102 .
[Czechowski 2016] Czechowski, T.; Larson, T.R.; Catania, T.M.; Harvey, D.; Brown, G.D.; Graham, I.A. Artemisia annua mutant impaired in artemisinin synthesis demonstrates importance of nonenzymatic conversion in terpenoid metabolism (2016), Proc. Natl. Acad. Sci. USA, 113, 15150-15155 .